Reaction: 3-hydroxy-2-methylpyridine-5-carboxylate,NADH:oxygen oxidoreductase (ring-opening)
KEGG reaction R03385

## Equation
3-Hydroxy-2-methylpyridine-5-carboxylate + Oxygen + NADH + H+ <=> 2-(Acetamidomethylene)succinate + NAD+

## Compounds
* NAD+ (C00003, C21H28N7O14P2)
* NADH (C00004, C21H29N7O14P2)
* Oxygen (C00007, O2)
* H+ (C00080, H)
* 2-(Acetamidomethylene)succinate (C01215, C7H9NO5)
* 3-Hydroxy-2-methylpyridine-5-carboxylate (C01270, C7H7NO3)

## Substrate-product pairs
* NAD+ / NADH (RC00001)
* 2-(Acetamidomethylene)succinate / 3-Hydroxy-2-methylpyridine-5-carboxylate (RC00229)

## Pathways
* Vitamin B6 metabolism (map00750)
* Microbial metabolism in diverse environments (map01120)

## Enzymes
* 3-hydroxy-2-methylpyridine-5-carboxylate monooxygenase (EC 1.14.13.242)

## Orthologs
* 2-methyl-3-hydroxypyridine 5-carboxylic acid dioxygenase (mhpco, K18071)

## Comment
* NADPH (see R03386)

## Cross-references
* RHEA: 10863
